Pathway figure: Ecdysteroids Elicit a Rapid Ca2+ Flux Leading to Akt Activation and Increased Protein Synthesis in Skeletal Muscle Cells
Paper: Ecdysteroids Elicit a Rapid Ca2+ Flux Leading to Akt Activation and Increased Protein Synthesis in Skeletal Muscle Cells. Jonathan Gorelick-Feldman, et al. Steroids. ;75(10):10.1016/j.steroids.2010.03.008. PMC3815456, Fig. 9

Caption: The proposed pathway of 20HE includes activation of a putative membrane bound GPCR. This leads to PLC activation producing IP3. IP3 activates IP3R in the SR releasing intracellular stores of Ca2+ into the cytoplasm. 20HE may also elicit the opening of extracellular Ca2+ channels. The total Ca2+ flux leads to phosphorylation of Akt which leads to increase protein synthesis. Hypothetical signaling is described with dashed arrows.
